# Fur regulon

Organism: Clostridium scindens ATCC 35704
Source: RegPrecise 3
Regulator type: Transcription factor
Regulation mode: repressor
Size: 12 genes in 4 operons
Method: comparative genomics reconstruction; positions are relative to the first gene's start codon

Regulated operons:
- PF12672-PF10087. Site: AATGATAATCAAAATCAAA at -44 (score 5). Genes: PF12672 (CLOSCI_01154): Protein of unknown function (DUF3793); PF10087 (CLOSCI_01155): Uncharacterized protein conserved in bacteria (DUF2325).
- BACPEC_03058-COG2217. Site: AATGACTAAATTTCTCAAT at -194 (score 5.3). Genes: BACPEC_03058 (CLOSCI_00921): hypothetical protein; COG2217 (CLOSCI_00920): Cation transporting ATPase.
- BACPEC_02635-feoA-feoB-CLOSCI_00835. Sites: ATTGACATATAATACCAAT at -58 (score 4.6); AATGATAATCAAAATCAAT at -36 (score 5.5). Genes: BACPEC_02635 (CLOSCI_00838): hypothetical protein; feoA (CLOSCI_00837): Ferrous iron transport protein A; feoB (CLOSCI_00836): Ferrous iron transport protein B; CLOSCI_00835: hypothetical protein.
- feoA-feoB-CLOSCI_00923-fur. Site: GATGAGAAAAGATATCAAA at -74 (score 4.7). Genes: feoA (CLOSCI_00925): Ferrous iron transport protein A; feoB (CLOSCI_00924): Ferrous iron transport protein B; CLOSCI_00923: hypothetical protein; fur (CLOSCI_00922): Transcriptional regulator for iron transport and metabolism, Fur family.

Biological process: Iron homeostasis
Effector: Iron ion, (Fe2+)
Regulator family: FUR
Regulator locus tag: CLOSCI_00922
Regulog: Fur - Clostridia-3
